PCP/CE pathway

Organism: Homo sapiens
Source: Reactome R-HSA-4086400; GO: Wnt signaling pathway, planar cell polarity pathway (GO:0060071)

The planar cell polarity (PCP) pathway controls the establishment of polarity within the plane of a sheet of cells. PCP was initially characterized in Drosophila, where it controls the arrangement of hair bristles and photoreceptors in the eye (reviewed in Maung and Jenny, 2011). In vertebrates, PCP regulates convergent extension (CE, a process by which a tissue narrows along one axis and lengthens along a perpendicular one), closure of the neural tube, hair orientation and inner ear development, among others (reviewed in Seifert and Mlodzik, 2007). Studies in Drosophila identified a core group of PCP genes including Frizzled (Fz), Flamingo (Fmi), Van Gogh (Vang), Dishevelled (Dsh), Prickle (Pk) and Diego (Dgo), whose products become asymmetrically localized in the cell upon initiation of PCP (reviewed Maung and Jenny, 2011). Subsequent studies in vertebrates have shown that many of these PCP genes are conserved.
Unlike in Drosophila, where the upstream signal for the PCP pathway has not been defined, in vertebrates, a number of so-called 'non-canonical' WNTs have been shown to have roles in PCP processes. WNT5B and WNT11 are both required for CE during gastrulation, and WNT5A physically and genetically interacts with VANGL2 in the inner ear and the developing limb bud (Heisenberg et al, 2000; Rauch et al, 1997; Qian et al, 2007; Gao et al, 2011). WNT ligand can be bound by one of a number of FZD receptors or the single pass transmembrane proteins RYK or ROR, depending on context (reviewed in Green et al, 2008; Fradkin et al, 2010). Although the downstream pathway is not well established, vertebrate PCP signaling appears to work at least in part through DVL, DAAM1 and small GTPases to remodel the actin cytoskeleton (reviewed in Lai et al, 2009; Gao et al, 2012).
PMID: 10811221, 19204114, 18848778, 23140633, 17433286, 21983142, 9598355, 19365405, 20004982

Part of: Beta-catenin independent WNT signaling
Child pathways:
- WNT5A-dependent internalization of FZD2, FZD5 and ROR2
- WNT5A-dependent internalization of FZD4
- Asymmetric localization of PCP proteins

Steps, following the curated links (steps without a link are placed after those that make their inputs):

Step 1: WNTs bind the FZD receptor to initiate PCP pathway
Equation: PCP pathway WNTs [extracellular region] + PCP pathway FZDs [plasma membrane] => WNT:FZD [plasma membrane]
Detailed biochemical analyses of all the WNT ligand-receptor interactions that initiate the planar cell polarity pathway are not fully elucidated (reviewed in Gao et al, 2012). In Xenopus embryos, direct interaction between Wnt11 and Fzd7 has been shown to be required for convergent extension during gastrulation (Djiane et al, 2000), In mouse Fzd 1, 2, 3 and 6 have known roles in neural tube closure and cochlear hair orientation, two typical PCP processes, although the initiating ligands have not been clearly defined (Guo et al, 2004; Wang et al, 2006; Yu et al, 2010). Similarly, vertebrate Wnt5a and Wnt11 are implicated in numerous PCP processes including limb bud formation, neural tube closure, hair orientation and cytoskeletal rearrangements, but a direct interaction with a FZD receptor has not been demonstrated in all cases (Gao et al, 2011; Qian et al, 2007).
Where:
  PCP pathway WNTs = any of N4GlycoAsn-PalmS WNT1, N4GlycoAsn-PalmS WNT11, palmitoleyl-N-glycosyl WNT5A, N4GlycoAsn-PalmS WNT5B, N4GlycoAsn-PalmS WNT4
  N4GlycoAsn-PalmS WNT1: with N4-glycosyl-L-asparagine, O-palmitoleyl-L-serine at 224
  N4GlycoAsn-PalmS WNT11: with N4-glycosyl-L-asparagine, O-palmitoleyl-L-serine at 215
  palmitoleyl-N-glycosyl WNT5A: with N4-glycosyl-L-asparagine, O-palmitoleyl-L-serine at 244
  N4GlycoAsn-PalmS WNT5B: with N4-glycosyl-L-asparagine, O-palmitoleyl-L-serine at 223
  N4GlycoAsn-PalmS WNT4: with N4-glycosyl-L-asparagine, O-palmitoleyl-L-serine at 212
  PCP pathway FZDs = any of FZD1, FZD7, FZD3, FZD6
  WNT:FZD = complex of PCP pathway WNTs, PCP pathway FZDs
PMID: 21316585, 10862746, 23140633, 17433286, 16495441, 20940229, 15169958
Follows, from another pathway: Expression of WNT11 in the nephric duct (in Formation of the ureteric bud); Expression of WNT4 during nephron development (in Nephron development); secretion of WNT ligands (in WNT ligand biogenesis and trafficking)
Next: step 2

Step 2: DVL is recruited to the receptor
Equation: p-DVL [cytosol] + WNT:FZD [plasma membrane] => WNT:FZD:pDVL [plasma membrane]
The DEP domain of dishevelled proteins (DVL) is required both for planar cell polarization (PCP) signaling and for membrane localization upon WNT activation (Boutros et al, 1998; Axelrod et al, 2001; Rothbacher et al, 2000, Wong et al, 2000; Park et al, 2005; Witzel et al, 2006). Although DVL interacts with FZD through its PDZ domain, disruption of this binding interface does not interfere with non-canonical signaling (Wong et al, 2003). Membrane recruitment of DVL and establishment of PCP may also rely on other interacting partners (Lee et al, 2007; Li et al, 2013).
Where:
  p-DVL = any of p-DVL2, p-DVL3, p-S-DVL1
  p-DVL2: with phosphorylated residue
  p-DVL3: with phosphorylated residue
  p-S-DVL1: with O-phospho-L-serine
  WNT:FZD:pDVL = complex of p-DVL, WNT:FZD
PMID: 11101902, 12015986, 10698942, 15936275, 17130287, 9716412, 11358862, 17627283, 23821037, 9674432, 14636582
Next: step 3

Step 3: WNT-dependent phosphorylation of DVL
Equation: WNT:FZD:pDVL [plasma membrane] + ATP [cytosol] => pp-DVL [cytosol] + WNT:FZD [plasma membrane] + ADP [cytosol]
Catalyst: unknown kinase [cytosol], protein serine/threonine kinase activity (EC 2.7.11.-)
In response to WNT signaling, dishevelled (DVL) proteins are phosphorylated within the C-terminus. This site appears to be common for both canonical and non-canonical WNT signaling as a similar phosphorylation pattern is observed upon stimulation with WNT1 and WNT5A and no discernable supershifted phosphoform is detected upon simultaneous treatment with both ligands (Gonzalez-Sancho et al, 2004). The kinase responsible for this phosphorylation has not been identified, although CK2, CK1 delta and epsilon and PAR1 have all been shown to phosphorylate DVL in vitro and in vivo under varying conditions (reviewed in Gao and Chen, 2010). WNT3a or WNT5a-induced phosphorylation sites are Ser594, Thr595 and Ser597 in Dvl2 (Gonzalez-Sancho et al. 2013).
Where:
  pp-DVL = any of pp-DVL2, pp-DVL1, pp-DVL3
  pp-DVL2: with 2 x phosphorylated residue
  pp-DVL1: with 2 x phosphorylated residue
  pp-DVL3: with 2 x phosphorylated residue
PMID: 15143170, 23396967, 20006983
Next: step 4, step 7

Step 4: ppDVL binds DAAM1
Equation: pp-DVL + Daam1 => ppDVL:DAAM1
Location: cytosol
DAAM1 (Dishevelled-associated activator of morphogenesis) is a formin-homology protein that was identified in a yeast two-hybrid screen for interactors with the DVL PDZ domain (Habas et al, 2001). FH proteins play a well-characterized role in regulating cytoskeletal reorganization (reviewed in Aspenstrom, 2010). DAAM1 contains an N-terminal GTPase binding domain (GBD), two central proline-rich FH domains and a C-terminal diaphanous autoinhibitory domain (DAD). In the absence of a WNT signal, DAAM1 exists in an autoinhibited conformation mediated by an intramolecular interaction between the DBD and DAD regions (Habas et al, 2001; Liu et al, 2007). Upon WNT signaling, a direct interaction between the DAD of DAAM1 and the PDZ domain of DVL relieves the autoinhibition. In the activated conformation, DAAM1 may undergo FH-dependent oligomerization and had been shown to recruit RHOA in a GBD-dependent manner (Habas et al, 2001; Liu et al, 2007).
Where:
  ppDVL:DAAM1 = complex of pp-DVL, Daam1
PMID: 11779461, 18162551, 19589360
Next: step 6, step 5

Step 5: DAAM1 recruits PFN1
Equation: PFN1 + ppDVL:DAAM1 => ppDVL:DAAM1:PFN1
Location: cytosol
The FH1 domain of DAAM1 recruits Profilin1 (PFN1) to the DVL:DAAM1 complex, and DAAM1 and PFN1 colocalize at stress fibers in response to WNT signaling (Sato et al, 2006). In addition to binding to FH domains, Profilin proteins bind to monomeric actin and in this way serve as a source of actin for polymerization of unbranched actin chains (Birbach, 2008; Goode and Eck, 2007). Depletion of PFN1 inhibits stress fiber formation in response to WNT signaling but does not affect DAAM1-mediated RHO A activation. In vivo, PFN1 is required downstream of DAAM1 for blastopore closure in Xenopus (Sato et al, 2006). In another study, PFN2 was also identified as an FH1 domain-interacting partner of DAAM1. The roles of PFN1 and PFN2 appear to be non-overlapping, however, as PFN2 is not required for blastopore closure in Xenopus but instead contributes to convergent extension (Khadka et al, 2009).
Where:
  ppDVL:DAAM1:PFN1 = complex of PFN1, ppDVL:DAAM1
PMID: 18798527, 17021034, 17373907, 19523939

Step 6: DAAM1 recruits GTP-bound RHOA
Equation: ppDVL:DAAM1 + RHOA:GTP:Mg2+ => ppDVL:DAAM1:RHOA:GTP
Location: cytosol
Activated DAAM1 recruits RHOA to the DVL complex in a WNT-dependent manner. Activated DAAM1 is able to bind to RHOA in both the GDP and GTP bound form in vitro, but displays higher affinity for GTP-bound RHOA (Habas et al, 2001; Liu et al, 2007). Studies in Xenopus have identified a DVL-associated weak guanine exchange factor (WGEF) that promotes the exchange of GDP for GTP on RHOA and is required for WNT-PCP signaling (Tanegashima et al, 2008). Evidence suggests that a similar GEF activity is associated with the DVL-DAAM1-RHOA complex in human cells, but the protein has not been definitively identified (Habas et al, 2001; Liu et al, 2007). GTP-bound RHOA relieves the auto-inhibition of RHO-associated kinases, allowing them to dimerize and effect changes to cytoskeletal organization (reviewed in Amano et al, 2010; Lai et al, 2009). DAAM1 may also play a more direct role in regulating the cytoskeleton in response to WNT signaling, since FH domains have been shown to bind actin directly to nucleate linear actin cables (Sagot et al, 2002; Watanabe and Higashida, 2004).
Where:
  RHOA:GTP:Mg2+ = complex of GTP, RhoA, Mg2+
  ppDVL:DAAM1:RHOA:GTP = complex of ppDVL:DAAM1, RHOA:GTP:Mg2+
PMID: 11779461, 12134165, 15501440, 18256687, 18162551, 19365405, 20803696

Step 7: ppDVL recruits RAC
Equation: pp-DVL [cytosol] + RAC:GTP [cytosol] => pp-DVL:RAC:GTP [plasma membrane]
WNT-dependent activation of dishevelled proteins (DVL) induces the activation of RAC and the formation of a RAC:DVL complex in HEK293 cells (Habas et al, 2003). Activation of RAC and stimulation of PCP/CE signaling depends on the DEP but not the DIX domain of DVL (Axelrod et al, 1998; Boutros et al, 1998, Habas et al, 2001, Habas et al, 2003). There are conflicting reports regarding the requirement for the DVL PDZ domain in the WNT-dependent activation of RAC (Habas et al, 2003; Cajanek et al, 2013). Activation of RAC almost certainly involves a RAC-specific GEF activity, potentially associated with DVL. In dopaminergic neurons, TIAM1 has been identified as the GEF for WNT5A- and DVL-dependent activation of RAC (Cajanek et al, 2013), however it is not clear whether this is generally true in other cell types and for other WNT ligands. In some cases, RAC activation correlates with activation of the downstream effector c-Jun N terminal kinase (JNK). This is thought to regulate reorganization of the cytoskeleton but the mechanism of JNK activation is unknown. In other cases, JNK activation appears to be dispensable to the WNT response (Yamanaka et al, 2002; Habas et al, 2003; Rosso et al, 2005; reviewed in Heaseman and Ridley, 2008; Lai et al, 2009).
Where:
  RAC:GTP = complex of GTP, RAC
  RAC = any of RAC1, Rac3, Rac2
  pp-DVL:RAC:GTP = complex of pp-DVL, RAC:GTP
PMID: 11779461, 11751577, 18719708, 15608632, 23109420, 9716412, 12533515, 19365405, 9674432

Step 8: WNT5A binds ROR2 and VANGL2
Equation: ROR2 [plasma membrane] + VANGL2 [plasma membrane] + palmitoleyl-N-glycosyl WNT5A [extracellular region] => N4GlycoAsn-PalmS WNT5A:ROR2:VANGL2 [plasma membrane]
WNT5A binds ROR2 and VANGL2 to promote PCP in mouse limb buds. A complex of WNT5A:ROR2:VANGL2 is established along the WNT5A gradient in chondrocytes and regulates VANGL2 phosphorylation. This initiates the establishment of PCP asymmetry in these cells, a hallmark of the PCP pathway (Gao et al, 2011). ROR2 has been shown to function as a receptor or co-receptor for WNT5A in other mammalian systems (Oishi et al, 2003; Mikels and Nusse, 2006; reviewed in Minami et al, 2010), and WNT5A:ROR2 signaling can also negatively regulate canonical beta-catenin-dependent transcription as assessed by reporter gene activity (Mikels and Nusse, 2006; Li et al, 2008).
Where:
  N4GlycoAsn-PalmS WNT5A:ROR2:VANGL2 = complex of ROR2, VANGL2, palmitoleyl-N-glycosyl WNT5A
PMID: 21316585, 12839624, 18215320, 16602827, 19530173
Follows, from another pathway: secretion of WNT ligands (in WNT ligand biogenesis and trafficking)
Next: step 9

Step 9: VANGL2 is phosphorylated in response to WNT5A
Equation: N4GlycoAsn-PalmS WNT5A:ROR2:VANGL2 [plasma membrane] + 3 ATP [cytosol] => 3 ADP [cytosol] + N4GlycoAsn-PalmS WNT5A:ROR2:p-VANGL2 [plasma membrane]
Catalyst: unknown kinase [cytosol], protein serine/threonine kinase activity (EC 2.7.11.-)
Based on studies in mouse, human VANGL2 is predicted to be phosphorylated and activated in response to WNT5A, possibly by CK1delta. Phosphorylation occurs on serine and threonine residues in 2 clusters and appears to be primed by phosphorylation at S5, S82 and S84. VANGL2 phosphorylation and activation occurs in a graded fashion in response to WNT5A distribution, helping to establish PCP asymmetry (Gao et al, 2011).
Where:
  N4GlycoAsn-PalmS WNT5A:ROR2:p-VANGL2 = complex of ROR2, pS5,S82,S84-VANGL2, palmitoleyl-N-glycosyl WNT5A
  pS5,S82,S84-VANGL2: with O-phospho-L-serine at 5, O-phospho-L-serine at 82, O-phospho-L-serine at 84
PMID: 21316585

Step 10: RYK binds WNT5A and VANGL2
Equation: RYK [plasma membrane] + VANGL2 [plasma membrane] + palmitoleyl-N-glycosyl WNT5A [extracellular region] => N4GlycoAsn-PalmS-WNT5A:RYK:VANGL2 [plasma membrane]
RYK is an atypical receptor tyrosine kinase-like receptor that is required for craniofacial and skeletal development, axon guidance and neuronal differentiation. RYK has an extracellular WNT-binding WIF domain, a putative tetrabasic cleavage site, an intracellular PDZ domain and a cytosolic RTK-like catalytic site that is rendered inactive by a number of substitutions at conserved positions (reviewed in Fradkin et al, 2010; Keeble et al, 2006a). The WIF domain of RYK has been shown to interact with WNT1, 3, 3A and 5A (Keeble et al, 2006b; Liu et al, 2005; Macheda et al, 2012; Schmitt et al, 2006). RYK-deficient mice show disruptions to cochlear hair cell orientation suggesting a role for RYK in the planar cell polarity (PCP) pathway. Consistent with this, RYK binds to the PCP protein VANGL2 as assessed by co-immunoprecipitation from HEK293 cells. Formation of a RYK:VANGL2 complex appears to stabilize VANGL2 protein levels through an unknown mechanism (Macheda et al, 2012; Andre et al, 2012). RYK:VANGL may activate RHO A in response to WNT signaling (Macheda et al, 2012).
Where:
  N4GlycoAsn-PalmS-WNT5A:RYK:VANGL2 = complex of RYK, VANGL2, palmitoleyl-N-glycosyl WNT5A
PMID: 16116452, 22773843, 16971168, 23144463, 16723543, 20004982, 16280981
Follows, from another pathway: secretion of WNT ligands (in WNT ligand biogenesis and trafficking)

Participating genes (sub-pathways included) (79): ADRM1, AP2A1, AP2A2, AP2B1, AP2M1, AP2S1, ARRB2, CLTA, CLTB, CLTC, DAAM1, DVL1, DVL2, DVL3, FZD1, FZD2, FZD3, FZD4, FZD5, FZD6, FZD7, FZD8, PARD6A, PFN1, PRICKLE1, PRKCA, PRKCB, PRKCG, PSMA1, PSMA2, PSMA3, PSMA4, PSMA5, PSMA6, PSMA7, PSMB1, PSMB2, PSMB3, PSMB4, PSMB5, PSMB6, PSMB7, PSMC1, PSMC2, PSMC3, PSMC4, PSMC5, PSMC6, PSMD1, PSMD11, PSMD12, PSMD13, PSMD14, PSMD2, PSMD3, PSMD6, PSMD7, PSMD8, RAC1, RAC2, RAC3, RHOA, ROR1, ROR2, RPS27A, RYK, SCRIB, SEM1, SMURF1, SMURF2, UBA52, UBB, UBC, VANGL2, WNT1, WNT11, WNT4, WNT5A, WNT5B